Compound: Xylometazoline
KEGG compound C07913

## Properties
  Formula: C16H24N2
  Exact mass: 244.1939
  Mol weight: 244.3752

## Comment
  Same as: D08684

## Cross-references
  CAS: 526-36-3
  PubChem: 10115
  ChEBI: 10082
  NIKKAJI: J6.660E
